Prkcz: innate immunity interactions
Curated in InnateDB. Organism: Mus musculus.

Akt1 interacts with Prkcz (physical association). anti bait coimmunoprecipitation, peritoneal macrophage, PMID 17220321
Complex of 10 interactors (physical association; Tlr4 dna). anti bait coimmunoprecipitation, macrophage, ascites, PMID 21911421
Complex of 3 interactors (physical association). anti bait coimmunoprecipitation, brain, PMID 12629547
Complex of 3 interactors (physical association). coimmunoprecipitation, macrophage, ascites, PMID 14960283
Complex of 5 interactors (physical association). anti bait coimmunoprecipitation, fibroblast, embryonic fibroblast cell line, PMID 21829704
Complex of 5 interactors (physical association). pull down, macrophage, ascites, PMID 21911421
Complex of 8 interactors (physical association; Tlr9 dna). anti bait coimmunoprecipitation, macrophage, ascites, PMID 21911421
Junb interacts with Prkcz (transcriptional regulation; Junb dna). acetylase assay, PMID 8666230
Kcna5 interacts with Prkcz (physical association). anti bait coimmunoprecipitation, lung, PMID 17699685
PRKCQ interacts with Prkcz (physical association). anti tag coimmunoprecipitation, PMID 17588663; anti bait coimmunoprecipitation, PMID 17588663
Pard6a interacts with Prkcz (physical association). coimmunoprecipitation, fibroblast, embryonic fibroblast cell line, PMID 10873802; affinity chromatography technology, PMID 16510873; affinity chromatography technology, PMID 14685273
Phosphorylation of Llgl1 by Prkcz (phosphorylation reaction; Prkcz as enzyme, Llgl1 as enzyme target). protein kinase assay, embryonic kidney cell line, PMID 12629547
Prkcsh interacts with Prkcz (physical association). anti bait coimmunoprecipitation, adipocyte, PMID 15707389
Prkcz interacts with Ldb3 (physical association). anti tag coimmunoprecipitation, PMID 10391924
Rela interacts with Prkcz (phosphorylation reaction). protein kinase assay, PMID 21131967
SMURF1 interacts with Prkcz (physical association). anti tag coimmunoprecipitation, embryonic kidney cell line, PMID 14657501
Stub1 interacts with Prkcz (physical association). anti tag coimmunoprecipitation, PMID 21911421
Stub1 physically interacts with Prkcz (physical interaction). pull down, PMID 21911421
Stxbp3a interacts with Prkcz (physical association). anti bait coimmunoprecipitation, adipocyte, PMID 15707389
Stxbp3b interacts with Prkcz (physical association). anti bait coimmunoprecipitation, adipocyte, PMID 15986239
VHL interacts with Prkcz (physical association). anti bait coimmunoprecipitation, PMID 17350623